MNXR112918: nitrite:quinone oxidoreductase

Reaction: nitrite (MNXM107) + Quinone (MNXM1776) + H2O (WATER) = a quinol (MNXM4100) + nitric acid (MNXM732399)
Not balanced or not checked.
EC numbers: 1.7.5.1 (nitrate reductase (quinone))

The same reaction in each source database:
- KEGG R09497 (nitrite:quinone oxidoreductase): Nitrate + Hydroquinone <=> Nitrite + Quinone + H2O
